UhpA regulon
Escherichia coli K-12 MG1655, RegulonDB 14.5

The regulatory protein for "uptake of hexose phosphates," UhpA , activates the transcription of a gene that codes for UhpT, a protein that transports many phosphorylated sugars into the cell . UhpA is the response regulator in the unusual two-component regulatory system comprised of three proteins, UhpA/UhpB/UhpC, and is a member of the NarL subfamily of response regulators. The signal that triggers this signaling pathway is glucose 6-phosphate external. This sugar is sensed by UhpC, which interacts with UhpB to stimulate its autophosphorylation. Then, phosphorylated UhpB transfers the phosphate group to UhpA in Asp-54 to activate it . UhpB unphosphorylated is able to dephosphorylate to UhpA . UhpA has two modules: the receiver module, which contains the putative site of phosphorylation in the N-terminal domain , and the activation module, which contains a helix-turn-helix motif for DNA binding in the C-terminal domain .

Encoded by: uhpA
Also called: UhpA response regulator; UhpA
Active forms: UhpA-Pasp
Effectors bound in the interactions listed: Pasp
Regulator type: transcription factor
Targets: 2 genes (2 activated, 0 repressed, 0 both)
Sequences: binding site in capitals, flanks in lower case

Regulated transcription units and genes:
- uhpTU (promoter uhpTp, sigma70): uhpT, hexose-6-phosphate:phosphate antiporter; uhpU, small RNA UhpU
    activator when bound to Pasp, site tatccggcaaAACTAAGAAATTTTCCAGGTtttgcctgga at -64.5 from the transcription start; confirmed evidence (binding of purified proteins; site mutation; gene expression analysis). PMID 10913075, 11053370, 12107138, 8999880, 10512697, 11976297
    activator when bound to Pasp, site tccaggttttGCCTGGACGCTATCTCAGGCctgatttgct at -41.5 from the transcription start; confirmed evidence (binding of purified proteins; site mutation; binding of cellular extracts; gene expression analysis). PMID 10512697, 11976297, 12107138, 8999880, 10913075, 11053370, 10572130, 1569008, 7896692, 9220010
